MAG
Type: protein
Organism: Homo sapiens
Identifier: P20916
Protein name: Myelin-associated glycoprotein

Curated causal relations that act on it:
- FYN (Tyrosine-protein kinase Fyn) up-regulates the activity of MAG by phosphorylation at Tyr620 (LTEELAEyAEIRVK).
  Evidence (PMID 7525550; Mus musculus, brain): Fyn constitutively binds to MAG in a latent form. Ligand stimulation of L-MAG would result in activation of Fyn kinase and phosphorylation of Tyr-620. Binding and activation of PLC y through this phosphotyrosine residue would contribute to the signaling pathway involved in the regulation of myelination.
- SMO (Protein smoothened) up-regulates the quantity of MAG by transcriptional regulation (indirect).
  Evidence (PMID 27639396): We found that inactivation of Shh signaling caused a dose-dependent decrease in myelin basic protein (MBP) and myelin associated glycoprotein (MAG) in differentiating OLGs.